An enzyme

Reaction
UDP-N-acetyl-D-glucosamine + lysosomal-enzyme D-mannose = UMP + lysosomal-enzyme N-acetyl-D-glucosaminyl-phospho-D-mannose

Reactions in KEGG
UDP-N-acetyl-alpha-D-glucosamine + Lysosomal-enzyme D-mannose <=> UMP + Lysosomal-enzyme N-acetyl-D-glucosaminyl-phospho-D-mannose (R04291)

Substrates
UDP-N-acetyl-D-glucosamine; lysosomal-enzyme D-mannose

Products
UMP; lysosomal-enzyme N-acetyl-D-glucosaminyl-phospho-D-mannose

Name of this enzyme: UDP-N-acetylglucosamine---lysosomal-enzyme N-acetylglucosaminephosphotransferase
EC 2.7.8.17
Class: Transferases > Transferring phosphorus-containing groups > Transferases for other substituted phosphate groups
Systematic name: UDP-N-acetyl-D-glucosamine:lysosomal-enzyme N-acetylglucosaminephosphotransferase
Also called: N-acetylglucosaminylphosphotransferase; UDP-N-acetylglucosamine:lysosomal enzyme N-acetylglucosamine-1-phosphotransferase; UDP-GlcNAc:glycoprotein N-acetylglucosamine-1-phosphotransferase; uridine diphosphoacetylglucosamine-lysosomal enzyme precursor acetylglucosamine-1-phosphotransferase; uridine diphosphoacetylglucosamine-glycoprotein acetylglucosamine-1-phosphotransferase; lysosomal enzyme precursor acetylglucosamine-1-phosphotransferase; N-acetylglucosaminyl phosphotransferase; UDP-acetylglucosamine:lysosomal enzyme N-acetylglucosamine-1-phosphotransferase; UDP-GlcNAc:lysosomal enzyme N-acetylglucosamine-1-phosphotransferase; UDP-N-acetylglucosamine:glycoprotein N-acetylglucosamine-1-phosphotransferase; UDP-N-acetylglucosamine:glycoprotein N-acetylglucosaminyl-1-phosphotransferase

Comment
Some other glycoproteins with high-mannose can act as acceptors, but much more slowly than lysosomal enzymes.

Orthologs
UDP-N-acetylglucosamine-lysosomal-enzyme (GNPTAB, K08239): human GNPTAB

History
EC 2.7.8.17 created 1984

References
Reitman ML and Kornfeld S. UDP-N-acetylglucosamine:glycoprotein N-acetylglucosamine-1-phosphotransferase. Proposed enzyme for the phosphorylation of the high mannose oligosaccharide units of lysosomal enzymes. J Biol Chem 256:4275-81 (1981) PMID:6452459
Reitman ML and Kornfeld S. Lysosomal enzyme targeting. N-Acetylglucosaminylphosphotransferase selectively phosphorylates native lysosomal enzymes. J Biol Chem 256:11977-80 (1981) PMID:6457829
Waheed A et al. UDP-N-acetylglucosamine:lysosomal enzyme precursor N-acetylglucosamine-1-phosphotransferase. Partial purification and characterization of the rat liver Golgi enzyme. J Biol Chem 257:12322-31 (1982) PMID:6288715
Waheed A et al. Subcellular location of two enzymes involved in the synthesis of phosphorylated recognition markers in lysosomal enzymes. J Biol Chem 256:4150-2 (1981) PMID:6260788
